Source: MiMeDB, the Microbial Metabolites Database

Reactions (main precursor => main product)
TG(15:1(9Z)/15:1(9Z)/16:0) => (9Z)-pentadec-9-enoic acid; enzyme: Triacylglycerol lipase 4; found in 7 microbes, among them Saccharomyces cerevisiae, Schizosaccharomyces pombe; source RHEA
TG(16:0/16:0/16:0) => DG(16:0/16:0/0:0); enzyme: Triacylglycerol lipase 4; found in 7 microbes, among them Saccharomyces cerevisiae, Schizosaccharomyces pombe; source RHEA
TG(16:0/16:0/16:1(9Z)) => DG(16:1(9Z)/16:0/0:0); enzyme: Triacylglycerol lipase 4; found in 7 microbes, among them Saccharomyces cerevisiae, Schizosaccharomyces pombe; source RHEA
TG(16:0/16:0/18:0) => DG(18:0/16:0/0:0); enzyme: Triacylglycerol lipase 4; found in 7 microbes, among them Saccharomyces cerevisiae, Schizosaccharomyces pombe; source RHEA
TG(16:0/16:0/20:0) => DG(20:0/16:0/0:0); enzyme: Triacylglycerol lipase 4; found in 7 microbes, among them Saccharomyces cerevisiae, Schizosaccharomyces pombe; source RHEA
TG(16:0/16:0/22:0) => DG(22:0/16:0/0:0); enzyme: Triacylglycerol lipase 4; found in 7 microbes, among them Saccharomyces cerevisiae, Schizosaccharomyces pombe; source RHEA
TG(16:0/16:0/24:0) => DG(24:0/16:0/0:0); enzyme: Triacylglycerol lipase 4; found in 7 microbes, among them Saccharomyces cerevisiae, Schizosaccharomyces pombe; source RHEA
TG(16:0/16:0/25:0) => DG(25:0/16:0/0:0); enzyme: Triacylglycerol lipase 4; found in 7 microbes, among them Saccharomyces cerevisiae, Schizosaccharomyces pombe; source RHEA
TG(16:0/16:1(9Z)/16:1(9Z)) => DG(16:1(9Z)/16:1(9Z)/0:0); enzyme: Triacylglycerol lipase 4; found in 7 microbes, among them Saccharomyces cerevisiae, Schizosaccharomyces pombe; source RHEA
TG(16:0/16:1(9Z)/18:0) => DG(18:0/16:1(9Z)/0:0); enzyme: Triacylglycerol lipase 4; found in 7 microbes, among them Saccharomyces cerevisiae, Schizosaccharomyces pombe; source RHEA
TG(16:0/16:1(9Z)/18:1(9Z)) => DG(18:1(9Z)/16:1(9Z)/0:0); enzyme: Triacylglycerol lipase 4; found in 7 microbes, among them Saccharomyces cerevisiae, Schizosaccharomyces pombe; source RHEA
TG(16:0/16:1(9Z)/22:0) => DG(22:0/16:1(9Z)/0:0); enzyme: Triacylglycerol lipase 4; found in 7 microbes, among them Saccharomyces cerevisiae, Schizosaccharomyces pombe; source RHEA
TG(16:0/16:1(9Z)/24:0) => DG(24:0/16:1(9Z)/0:0); enzyme: Triacylglycerol lipase 4; found in 7 microbes, among them Saccharomyces cerevisiae, Schizosaccharomyces pombe; source RHEA
TG(16:0/16:1(9Z)/26:0) => DG(26:0/16:1(9Z)/0:0); enzyme: Triacylglycerol lipase 4; found in 7 microbes, among them Saccharomyces cerevisiae, Schizosaccharomyces pombe; source RHEA
TG(16:0/18:0/18:0) => 1,2-Dioctadecanoyl-sn-glycerol; enzyme: Triacylglycerol lipase 4; found in 7 microbes, among them Saccharomyces cerevisiae, Schizosaccharomyces pombe; source RHEA
TG(16:0/18:0/18:1(9Z)) => DG(18:1(9Z)/18:0/0:0); enzyme: Triacylglycerol lipase 4; found in 7 microbes, among them Saccharomyces cerevisiae, Schizosaccharomyces pombe; source RHEA
TG(16:0/18:0/20:0) => DG(20:0/18:0/0:0); enzyme: Triacylglycerol lipase 4; found in 7 microbes, among them Saccharomyces cerevisiae, Schizosaccharomyces pombe; source RHEA
TG(16:0/18:1(9Z)/18:1(9Z)) => DG(18:1(9Z)/18:1(9Z)/0:0); enzyme: Triacylglycerol lipase 4; found in 7 microbes, among them Saccharomyces cerevisiae, Schizosaccharomyces pombe; source RHEA
TG(16:0/18:1(9Z)/20:0) => DG(20:0/18:1(9Z)/0:0); enzyme: Triacylglycerol lipase 4; found in 7 microbes, among them Saccharomyces cerevisiae, Schizosaccharomyces pombe; source RHEA
TG(16:0/18:1(9Z)/22:0) => DG(22:0/18:1(9Z)/0:0); enzyme: Triacylglycerol lipase 4; found in 7 microbes, among them Saccharomyces cerevisiae, Schizosaccharomyces pombe; source RHEA
TG(16:0/18:1(9Z)/24:0) => DG(24:0/18:1(9Z)/0:0); enzyme: Triacylglycerol lipase 4; found in 7 microbes, among them Saccharomyces cerevisiae, Schizosaccharomyces pombe; source RHEA
TG(16:0/18:1(9Z)/26:0) => DG(26:0/18:1(9Z)/0:0); enzyme: Triacylglycerol lipase 4; found in 7 microbes, among them Saccharomyces cerevisiae, Schizosaccharomyces pombe; source RHEA
TG(16:0/20:0/20:0) => DG(20:0/20:0/0:0); enzyme: Triacylglycerol lipase 4; found in 7 microbes, among them Saccharomyces cerevisiae, Schizosaccharomyces pombe; source RHEA
TG(16:1(9Z)/16:1(9Z)/16:1(9Z)) => (9Z)-hexadecenoic acid; enzyme: Triacylglycerol lipase 4; found in 7 microbes, among them Saccharomyces cerevisiae, Schizosaccharomyces pombe; source RHEA
TG(16:1(9Z)/16:1(9Z)/18:0) => (9Z)-hexadecenoic acid; enzyme: Triacylglycerol lipase 4; found in 7 microbes, among them Saccharomyces cerevisiae, Schizosaccharomyces pombe; source RHEA
TG(16:1(9Z)/16:1(9Z)/18:1(9Z)) => (9Z)-hexadecenoic acid; enzyme: Triacylglycerol lipase 4; found in 7 microbes, among them Saccharomyces cerevisiae, Schizosaccharomyces pombe; source RHEA
TG(16:1(9Z)/16:1(9Z)/20:0) => (9Z)-hexadecenoic acid; enzyme: Triacylglycerol lipase 4; found in 7 microbes, among them Saccharomyces cerevisiae, Schizosaccharomyces pombe; source RHEA
TG(16:1(9Z)/16:1(9Z)/22:0) => (9Z)-hexadecenoic acid; enzyme: Triacylglycerol lipase 4; found in 7 microbes, among them Saccharomyces cerevisiae, Schizosaccharomyces pombe; source RHEA
TG(16:1(9Z)/16:1(9Z)/24:0) => (9Z)-hexadecenoic acid; enzyme: Triacylglycerol lipase 4; found in 7 microbes, among them Saccharomyces cerevisiae, Schizosaccharomyces pombe; source RHEA
TG(16:1(9Z)/16:1(9Z)/26:0) => (9Z)-hexadecenoic acid; enzyme: Triacylglycerol lipase 4; found in 7 microbes, among them Saccharomyces cerevisiae, Schizosaccharomyces pombe; source RHEA
TG(16:1(9Z)/18:0/18:0) => (9Z)-hexadecenoic acid; enzyme: Triacylglycerol lipase 4; found in 7 microbes, among them Saccharomyces cerevisiae, Schizosaccharomyces pombe; source RHEA
TG(16:1(9Z)/18:0/18:1(9Z)) => (9Z)-hexadecenoic acid; enzyme: Triacylglycerol lipase 4; found in 7 microbes, among them Saccharomyces cerevisiae, Schizosaccharomyces pombe; source RHEA
TG(16:1(9Z)/18:1(9Z)/18:1(9Z)) => (9Z)-hexadecenoic acid; enzyme: Triacylglycerol lipase 4; found in 7 microbes, among them Saccharomyces cerevisiae, Schizosaccharomyces pombe; source RHEA
TG(16:1(9Z)/18:1(9Z)/20:0) => (9Z)-hexadecenoic acid; enzyme: Triacylglycerol lipase 4; found in 7 microbes, among them Saccharomyces cerevisiae, Schizosaccharomyces pombe; source RHEA
TG(16:1(9Z)/18:1(9Z)/22:0) => (9Z)-hexadecenoic acid; enzyme: Triacylglycerol lipase 4; found in 7 microbes, among them Saccharomyces cerevisiae, Schizosaccharomyces pombe; source RHEA
TG(16:1(9Z)/18:1(9Z)/24:0) => (9Z)-hexadecenoic acid; enzyme: Triacylglycerol lipase 4; found in 7 microbes, among them Saccharomyces cerevisiae, Schizosaccharomyces pombe; source RHEA
TG(16:1(9Z)/18:1(9Z)/26:0) => (9Z)-hexadecenoic acid; enzyme: Triacylglycerol lipase 4; found in 7 microbes, among them Saccharomyces cerevisiae, Schizosaccharomyces pombe; source RHEA
TG(18:0/18:0/18:0) => DG(18:0/18:0/0:0); enzyme: Triacylglycerol lipase 4; found in 7 microbes, among them Saccharomyces cerevisiae, Schizosaccharomyces pombe; source RHEA
TG(18:0/18:0/18:1(9Z)) => DG(18:1(9Z)/18:0/0:0); enzyme: Triacylglycerol lipase 4; found in 7 microbes, among them Saccharomyces cerevisiae, Schizosaccharomyces pombe; source RHEA
TG(18:0/18:0/20:0) => DG(20:0/18:0/0:0); enzyme: Triacylglycerol lipase 4; found in 7 microbes, among them Saccharomyces cerevisiae, Schizosaccharomyces pombe; source RHEA
TG(18:0/18:1(9Z)/18:1(9Z)) => DG(18:1(9Z)/18:1(9Z)/0:0); enzyme: Triacylglycerol lipase 4; found in 7 microbes, among them Saccharomyces cerevisiae, Schizosaccharomyces pombe; source RHEA
TG(18:0/18:1(9Z)/26:0) => DG(26:0/18:1(9Z)/0:0); enzyme: Triacylglycerol lipase 4; found in 7 microbes, among them Saccharomyces cerevisiae, Schizosaccharomyces pombe; source RHEA
TG(18:1(9Z)/18:1(9Z)/18:1(9Z)) => (9Z)-octadecenoic acid; enzyme: Triacylglycerol lipase 4; found in 7 microbes, among them Saccharomyces cerevisiae, Schizosaccharomyces pombe; source RHEA
TG(18:1(9Z)/18:1(9Z)/22:0) => (9Z)-octadecenoic acid; enzyme: Triacylglycerol lipase 4; found in 7 microbes, among them Saccharomyces cerevisiae, Schizosaccharomyces pombe; source RHEA
TG(18:4(6Z,9Z,12Z,15Z)/18:1(9Z)/20:5(5Z,8Z,11Z,14Z,17Z)) => DG(20:5(5Z,8Z,11Z,14Z,17Z)/18:1(9Z)/0:0); enzyme: Triacylglycerol lipase 4; found in 7 microbes, among them Saccharomyces cerevisiae, Schizosaccharomyces pombe; source RHEA

Reaction type: Lipid (ester bond) hydrolysis; Reduction